NXPH1 (neurexophilin 1)
Signalling relations curated in SPIKE. Organism: Homo sapiens.

Interacts with: UBQLN4 (Y2H) [PMID 16713569]